Carbon fixation pathways in prokaryotes in Corynebacterium striatum
Subsystem of iCstr1054FB23 (BioModels MODEL2304270001), a genome-scale metabolic model of Corynebacterium striatum. It holds 20 reactions and 29 genes.

reaction | equation | compartment | EC | gene rule | PMID
ACACT1r: Acetyl-CoA C-acetyltransferase | 2 Acetyl-CoA ⇌ Acetoacetyl-CoA + CoA | default | 2.3.1.9 | I6I11_08690 or I6I11_12565 or I6I11_00340 | -
HACD1: 3-hydroxyacyl-CoA dehydrogenase (acetoacetyl-CoA) | Acetoacetyl-CoA + H+ + NADH ⇌ (S)-3-Hydroxybutanoyl-CoA + NAD+ | default | 1.1.1.35 | I6I11_08700 or I6I11_00375 | -
ECOAH1: 3-hydroxyacyl-CoA dehydratase (3-hydroxybutanoyl-CoA) | (S)-3-Hydroxybutanoyl-CoA ⇌ Crotonoyl-CoA + H2O | default | 4.2.1.150, 4.2.1.17, 4.2.1.55 | I6I11_08685 or I6I11_08695 or I6I11_00350 | -
HACD1i: 3-hydroxyacyl-CoA dehydrogenase (acetoacetyl-CoA) | (S)-3-Hydroxybutanoyl-CoA + NAD+ → Acetoacetyl-CoA + H+ + NADH | default | 1.1.1.35 | I6I11_08700 or I6I11_00375 | -
ACCOAC: Acetyl-CoA carboxylase | Acetyl-CoA + ATP + Bicarbonate → ADP + H+ + Malonyl CoA + Phosphate | default | 6.4.1.2 | I6I11_12325 or I6I11_12590 | -
ACKr: Acetate kinase | Acetate + ATP ⇌ Acetyl phosphate + ADP | default | 2.7.2.1, 2.7.2.15 | I6I11_07215 or I6I11_07240 | -
PTAr: Phosphotransacetylase | Acetyl-CoA + Phosphate ⇌ Acetyl phosphate + CoA | default | 2.3.1.8 | I6I11_07220 | -
FTHFLi: Formate-tetrahydrofolate ligase | ATP + Formate + 5,6,7,8-Tetrahydrofolate → 10-Formyltetrahydrofolate + ADP + Phosphate | default | 6.3.4.3 | I6I11_02460 | -
MTHFC: Methenyltetrahydrofolate cyclohydrolase | H2O + 5,10-Methenyltetrahydrofolate ⇌ 10-Formyltetrahydrofolate + H+ | default | 1.5.1.15, 3.5.4.9 | I6I11_12050 or I6I11_02460 | -
FUM: Fumarase | Fumarate + H2O ⇌ L-Malate | default | 4.2.1.2 | I6I11_00735 | -
MDH: Malate dehydrogenase | L-Malate + NAD+ ⇌ H+ + NADH + Oxaloacetate | default | 1.1.1.299, 1.1.1.37 | I6I11_05540 or I6I11_05865 | -
ICDHyr: Isocitrate dehydrogenase (NADP) | Isocitrate + NADP+ ⇌ 2-Oxoglutarate + CO2 + NADPH | default | 1.1.1.42 | I6I11_12135 or I6I11_12160 | -
MTHFD: Methylenetetrahydrofolate dehydrogenase (NADP) | 5,10-Methylenetetrahydrofolate + NADP+ ⇌ 5,10-Methenyltetrahydrofolate + NADPH | default | 1.5.1.5 | I6I11_12050 | -
MTHFR2: 5,10-methylenetetrahydrofolate reductase (NADH) | H+ + 5,10-Methylenetetrahydrofolate + NADH → 5-Methyltetrahydrofolate + NAD+ | default | 1.5.1.20 | I6I11_09290 | -
PC: Pyruvate carboxylase | ATP + Bicarbonate + Pyruvate → ADP + H+ + Oxaloacetate + Phosphate | default | 6.4.1.1 | I6I11_12315 | -
PCNO: Propanoyl-CoA:NADP+ 2-oxidoreductase | NADP+ + Propanoyl-CoA ⇌ H+ + NADPH + Propenoyl-CoA | default | 1.3.1.-, 1.3.1.84 | I6I11_08625 | -
PPC: Phosphoenolpyruvate carboxylase | CO2 + H2O + Phosphoenolpyruvate → H+ + Oxaloacetate + Phosphate | default | 4.1.1.31 | I6I11_12110 | -
PPCOAC: Propionyl-CoA carboxylase | ATP + Bicarbonate + Propanoyl-CoA → ADP + H+ + (S)-Methylmalonyl-CoA + Phosphate | default | 6.4.1.3 | I6I11_12325 and I6I11_12370 | -
SUCOAS: Succinyl-CoA synthetase (ADP-forming) | ATP + CoA + Succinate ⇌ ADP + Phosphate + Succinyl-CoA | default | 6.2.1.5 | I6I11_06610 or (I6I11_09225 and I6I11_09230) | -
SSCOARy: Succinyl-coA reductase (NADPH) | H+ + NADPH + Succinyl-CoA ⇌ CoA + NADP+ + Succinic semialdehyde | default | 1.2.1.76 | I6I11_08940 | -